Enzyme: farnesoate epoxidase
EC 1.14.14.128
Class: Oxidoreductases > Acting on paired donors, with incorporation or reduction of molecular oxygen > With reduced flavin or flavoprotein as one donor, and incorporation of one atom of oxygen into the other donor
Systematic name: (2E,6E)-farnesoate,[reduced NADPH---hemoprotein reductase]:oxygen oxidoreductase
Also called: CYP15C1

Reaction
* (2E,6E)-farnesoate + [reduced NADPH---hemoprotein reductase] + O2 = juvenile-hormone-III carboxylate + [oxidized NADPH---hemoprotein reductase] + H2O

Reactions in KEGG
* Farnesoic acid + [Reduced NADPH---hemoprotein reductase] + Oxygen <=> Juvenile hormone III acid + [Oxidized NADPH---hemoprotein reductase] + H2O (R10925)

Substrates
* (2E,6E)-farnesoate; [reduced NADPH---hemoprotein reductase]; O2

Products
* juvenile-hormone-III carboxylate; [oxidized NADPH---hemoprotein reductase]; H2O

Pathways
* Insect hormone biosynthesis (map00981)
* Metabolic pathways (map01100)

Comment
* A cytochrome P-450 (heme-thiolate) protein. The enzyme, found in Lepidoptera (moths and butterflies), is specific for farnesoate (cf. EC 1.14.14.127, methyl farnesoate epoxidase) [1,2]. It is involved in the synthesis of juvenile hormone.

Orthologs
* methyl farnesoate epoxidase / farnesoate epoxidase (CYP15A1_C1, K14937)

History
* EC 1.14.14.128 created 2015 as EC 1.14.13.203, transferred 2018 to EC 1.14.14.128

References
* Daimon T et al. Precocious metamorphosis in the juvenile hormone-deficient mutant of the silkworm, Bombyx mori. PLoS Genet 8:e1002486 (2012) PMID:22412378
* Daimon T and Shinoda T. Function, diversity, and application of insect juvenile hormone epoxidases (CYP15). Biotechnol Appl Biochem 60:82-91 (2013) PMID:23586995
